OPC6-CoA + FAD <=> trans-2-Enoyl-OPC6-CoA + FADH2
KEGG reaction R07892

Equation
OPC6-CoA + FAD <=> trans-2-Enoyl-OPC6-CoA + FADH2

Compounds
FAD (C00016, C27H33N9O15P2)
FADH2 (C01352, C27H35N9O15P2)
OPC6-CoA (C16331, C37H60N7O18P3S)
trans-2-Enoyl-OPC6-CoA (C16332, C37H58N7O18P3S)

Substrate-product pairs
OPC6-CoA / trans-2-Enoyl-OPC6-CoA (RC00052)
FAD / FADH2 (RC00126)

Pathways
alpha-Linolenic acid metabolism (map00592)
Metabolic pathways (map01100)
Biosynthesis of secondary metabolites (map01110)

Modules
Jasmonic acid biosynthesis (M00113)

Enzymes
acyl-CoA oxidase (EC 1.3.3.6)

Orthologs
acyl-CoA oxidase (ACOX1_3, POX1, K00232): human ACOX1, ACOX3; budding yeast POX1; Arabidopsis ACX3, ACX6, ACX5, AT3G06690, ACX4, ACX1, ACX2
